L-glutamate biosynthesis via GLT pathway in Porphyra purpurea (Red seaweed) (Ulva purpurea)

Class: Amino-acid biosynthesis

Sub-pathway: L-glutamate from 2-oxoglutarate and L-glutamine (ferredoxin route)
Step 1 of 1: Ferredoxin-dependent glutamate synthase, gene gltB, UniProt P51375, EC 1.4.7.1
  2 oxidized [2Fe-2S]-[ferredoxin] + 2 L-glutamate = L-glutamine + 2 reduced [2Fe-2S]-[ferredoxin] + 2-oxoglutarate + 2 H(+) [RHEA:12128]
  Cofactors: [3Fe-4S] cluster, FAD, FMN
  Location: Plastid, chloroplast stroma
